Type: protein
Organism: Homo sapiens

Targets:
- [this protein] up-regulates ECM_synthesis (phenotype). PMID 12778132
- [this protein] up-regulates the activity of A1/b1 integrin (complex) by binding. PMID 35267698
- [this protein] up-regulates the activity of A2/b1 integrin (complex) by binding. PMID 12123670

Regulator: COL4A3
Identifier: Q01955
Protein name: Collagen alpha-3(IV) chain